L-lysine biosynthesis via DAP pathway in Bradyrhizobium sp. (strain ORS 278)

Class: Amino-acid biosynthesis

Sub-pathway: (S)-tetrahydrodipicolinate from L-aspartate
Step 4 of 4: 4-hydroxy-tetrahydrodipicolinate reductase, gene dapB (BRADO0158), UniProt A4YJP9, EC 1.17.1.8
  (S)-2,3,4,5-tetrahydrodipicolinate + NAD(+) + H2O = (2S,4S)-4-hydroxy-2,3,4,5-tetrahydrodipicolinate + NADH + H(+) [RHEA:35323]
  (S)-2,3,4,5-tetrahydrodipicolinate + NADP(+) + H2O = (2S,4S)-4-hydroxy-2,3,4,5-tetrahydrodipicolinate + NADPH + H(+) [RHEA:35331]
  Location: Cytoplasm
  Function: Catalyzes the conversion of 4-hydroxy-tetrahydrodipicolinate (HTPA) to tetrahydrodipicolinate.
  Evidence for the pathway: by sequence model

Sub-pathway: LL-2,6-diaminopimelate from (S)-tetrahydrodipicolinate (succinylase route)
Step 1 of 3: 2,3,4,5-tetrahydropyridine-2,6-dicarboxylate N-succinyltransferase, gene dapD (BRADO0775), UniProt A4YLC4, EC 2.3.1.117
  (S)-2,3,4,5-tetrahydrodipicolinate + succinyl-CoA + H2O = (S)-2-succinylamino-6-oxoheptanedioate + CoA [RHEA:17325]
  Location: Cytoplasm
  Evidence for the pathway: by sequence model
Step 3 of 3: Succinyl-diaminopimelate desuccinylase, gene dapE (BRADO0774), UniProt A4YLC3, EC 3.5.1.18
  N-succinyl-(2S,6S)-2,6-diaminopimelate + H2O = (2S,6S)-2,6-diaminopimelate + succinate [RHEA:22608]
  Cofactors: Zn(2+), Co(2+)
  Function: Catalyzes the hydrolysis of N-succinyl-L,L-diaminopimelic acid (SDAP), forming succinate and LL-2,6-diaminopimelate (DAP), an intermediate involved in the bacterial biosynthesis of lysine and meso-diaminopimelic acid, an essential component of bacterial cell walls.
  Evidence for the pathway: by sequence model

Sub-pathway: DL-2,6-diaminopimelate from LL-2,6-diaminopimelate
Step 1 of 1: Diaminopimelate epimerase, gene dapF (BRADO0383), UniProt A4YKA5, EC 5.1.1.7
  (2S,6S)-2,6-diaminopimelate = meso-2,6-diaminopimelate [RHEA:15393]
  Location: Cytoplasm
  Function: Catalyzes the stereoinversion of LL-2,6-diaminopimelate (L,L-DAP) to meso-diaminopimelate (meso-DAP), a precursor of L-lysine and an essential component of the bacterial peptidoglycan.
  Evidence for the pathway: by sequence model
